3-Dehydro-L-threonate (cpd01961) in ModelSEED biochemistry

formula C4H5O5, charge -1, mass 133.0; SMILES O=C([O-])[C@H](O)C(=O)CO; InChIKey SCSGVVIUUUPOOJ-GSVOUGTGSA-M

Synonyms: 3-dehydro-L-threonate anion; 3-ketothreonate; 3-oxothreonate

KEGG C03064; MetaCyc 3-KETOTHREONATE; ChEBI 57958

Formed in:
- NAD + Threonate <=> NADH + H+ + 3-Dehydro-L-threonate (rxn02651, EC 1.1.1.129)
- (3R)-3,4-dihydroxy-2-oxobutanoate <=> 3-Dehydro-L-threonate (rxn53331)
Consumed in:
- ATP + 3-Dehydro-L-threonate <=> ADP + H+ + (2R)-2-hydroxy-3-oxo-4-(phosphonatooxy)butanoate (rxn53330)